Candidate Homo sapiens genes, from OCR of the figure and alias matching: PC, PEMT, NHS, BHMT, CBS

Caption: Summarized interconnection between PC synthesis, trans-sulfuration pathway, folate cycle, methionine cycle, polyamine pathway, and trypanothion synthesis. In antimony resistant parasites a decrease in PC biosynthesis and/or the activation of the PC hydrolysis via phospholipase D (PLD) can potentially contribute to increase the SAM levels and other methyl group donors, which can be addressed to feed the polyamine pathway and improve the trypanothione T(SH)2 synthesis. In Leishmania, T(SH)2 is the main antioxidant molecule and can interact with SbIII. It is commonly accepted that this complex can be transported via ABC (ATP-binding cassette) transporters and released during drug efflux. 5,10-MTHF: 5,10-Methylenetetrahydrofolate; 5-MTHF: 5-methyltetrahydrofolate; 5-MTHF: 5-methyltetrahydrofolate; ADP: Adenosine diphosphate; ATP: Adenosine triphosphate; BHMT: Betaine Homocysteine Methyltransferase; CBS: Cystathionine b-synthase; CCT: phosphocholine cytidylyltransferase; CEPT: choline/ethanolamine phosphotransferase; CGL: Cystathionine gamma-lyase; CK: Choline kinase; CMP: Cytidine monophosphate; CPT: CDP-choline phosphotransferase; CTP: Cytidine triphosphate; DAG: Diacylglycerol; dcSAM: decarboxylated S-adenosyl-L-methionine; DMG: Dimethylglycine; ODC: Ornithine decarboxylase; PA: phosphatidic acid; PC: phosphatidylcholine; PE: phosphatidylethanolamine; PEMT: Phosphatidylethanolamine methyltransferase; pp: pyrophosphate; SAH: S-adenosyl homocysteine; SAHH: S -adenosyl- L -homocysteine hydrolase; SAM: S-adenosyl-L-methionine; SAMDC: SAM decarboxylase; SAS: S-adenosylmethionine synthetase; SPDS: Spermidine synthase; SPS: Spermine synthase; T(SH)2: Trypanothione; THF: tetrahydrofolate; TryS: Trypanothione synthase.
Paper: Drug-Induced Lipid Remodeling in Leishmania Parasites. Sneider Alexander Gutierrez Guarnizo, et al. Microorganisms. 2021 Apr;9(4):790. PMC8068835, F11
Pathway figure: Summarized interconnection between PC synthesis, trans-sulfuration pathway, folate cycle, methionine cycle, polyamine pathway, and trypanothion synthesis
